Reaction: quinoline-2,8-diol (MNXM2863) + a reduced two electron carrier (MNXM36) = quinolin-8-ol (MNXM7731) + Acceptor (MNXM8975) + H2O (WATER)
Not balanced or not checked.
Compounds:
- quinoline-2,8-diol (MNXM2863; chebi:17715), C9H7NO2, charge 0, SMILES OC1=NC2=C(O)C=CC=C2C=C1
- a reduced two electron carrier (MNXM36; metacycM:Donor-H2), H4*, charge 0, SMILES [H][*]([H])([H])[H]
- quinolin-8-ol (MNXM7731; chebi:48981), C9H7NO, charge 0, SMILES OC1=CC=CC2=C1N=CC=C2
- Acceptor (MNXM8975; keggC:C00028)
- H2O (WATER; mnx:WATER), H2O, charge 0, SMILES [H]O[H]

The same reaction in each source database:
- MetaCyc: 8-hydroxyquinoline + an oxidized electron carrier + H2O = 8-hydroxyquinolin-2(1H)-one + a reduced two electron carrier
- ModelSEED: H2O + 8-Hydroxyquinoline + Acceptor = Quinolin-2,8-diol + Donor-H2

Names: quinoline 2-oxidoreductase
EC numbers: 1.3.99.17 (quinoline 2-oxidoreductase)
Source identifiers: MetaCyc RXN-14154, ModelSEED rxn45818
MetaNetX MNXR118540
